NADH-ubiquinone oxidoreductase chain 5 (gene ND5, UniProt Q45MP5, BMDBP00335)

Organism: Bos taurus
Type: enzyme
General function: Energy production and conversion
Specific function: Core subunit of the mitochondrial membrane respiratory chain NADH dehydrogenase (Complex I) that is believed to belong to the minimal assembly required for catalysis. Complex I functions in the transfer of electrons from NADH to the respiratory chain. The immediate electron acceptor for the enzyme is believed to be ubiquinone.

Associated metabolites
Ubiquinol; QH2; NADH; Ubiquinone; Ubiquinol-6